Botulinum neurotoxin type C (gene (REFSEQ) CLOSTRIDIUM PHAGE C-ST; BOTULINUM NEUROTOXIN TYPE C1 PRECURSOR, UniProt P18640, HMDBP13988); also called BoNT/C, Bontoxilysin-C1, Botulinum neurotoxin type C1, BoNT/C1

Organism: Clostridium phage c-st
EC: 3.4.24.69
Specific function: Botulinum toxin causes flaccid paralysis by inhibiting neurotransmitter (acetylcholine) release from the presynaptic membranes of nerve terminals of the eukaryotic host skeletal and autonomic nervous system, with frequent heart or respiratory failure (PubMed:16252491, PubMed:7901002, PubMed:8611567). Is unique among characterized BoNTs in having 2 substrates, syntaxin (STX) and SNAP25 (PubMed:7901002, PubMed:7737992, PubMed:8611567, PubMed:9886085, PubMed:17718519). Precursor of botulinum neurotoxin C which unlike most BoNTs seems not to have a proteinaceous coreceptor, and instead recognizes 2 different complex polysialylated gangliosides found on neural tissue probably found in synaptic vesicles (PubMed:21483489, PubMed:23027864). Upon synaptic vesicle recycling the toxin is taken up via the endocytic pathway. When the pH of the toxin-containing endosome drops a structural rearrangement occurs so that the N-terminus of the heavy chain (HC) forms pores that allows the light chain (LC) to translocate into the cytosol (By similarity). Once in the cytosol the disulfide bond linking the 2 subunits is reduced and LC cleaves its target protein on synaptic vesicles, preventing their fusion with the cytoplasmic membrane and thus neurotransmitter release (By similarity). In vitro the whole toxin only has protease activity after reduction (PubMed:8611567). Electrical stimulation increases uptake of toxin, presumably by transiently exposing a receptor usually found in eukaryotic target synaptic vesicles (PubMed:19650874). Forms ion-conducting channels at around pH 6.1 (PubMed:2424493). Requires complex eukaryotic host polysialogangliosides for full neurotoxicity (PubMed:19650874, PubMed:21483489). Synaptic vesicle glycoproteins (SV2) do not seem to act as its receptor (PubMed:21483489).Has proteolytic activity. After translocation into the eukaryotic host cytosol, inhibits neurotransmitter release by acting as a zinc endopeptidase that cleaves syntaxin-1A/STX1A and syntaxin-1B/STX1B (PubMed:7901002, PubMed:7737992, PubMed:8611567). Cleaves the '253-Arg-|-Ala-254' bond of STX1 and the '252-Arg-|-Ala-253' bond of STX2; also acts on syntaxin 3 (STX3) but not 4 (STX4) (PubMed:7737992). Cleaves the '198-Arg-|-Ala-199' bond of SNAP25 (PubMed:8611567, PubMed:9886085, PubMed:17718519). Recognizes the '93-Asn--Met-202' region of SNAP25 (PubMed:9886085).Responsible for host epithelial cell transcytosis, host nerve cell targeting and translocation of light chain (LC) into eukaryotic host cytosol. Composed of 3 subdomains; the translocation domain (TD), and N-terminus and C-terminus of the receptor-binding domain (RBD). The RBD is responsible for the adherence of the toxin to the eukaryotic target cell surface. It simultaneously recognizes 2 polysialated gangliosides coreceptors in close proximity on host synaptic vesicles (PubMed:23027864, PubMed:21542861). The N-terminus of the TD wraps an extended belt around the perimeter of the LC, protecting Zn(2+) in the active site; it may also prevent premature LC dissociation from the translocation channel and protect toxin prior to translocation (By similarity). The TD inserts into synaptic vesicle membrane to allow translocation into the host cytosol (Probable). The C-terminal half of the HC (residues 864-1291) binds neurons in a dose-dependent manner (PubMed:20731382). The C-terminal half of the HC (residues 863-1291) binds eukaryotic host gangliosides in the order GD1b > GT1b > GD1a > GM1a (PubMed:16115873, PubMed:20731382, PubMed:23027864, PubMed:19650874). Has 2 ganglioside binding sites; Sia-1 prefers a sia7 sialic acid and sugars within the ganglioside (GD1b > GT1b), whereas GBP2 recognizes a sia5 sialic acid (GT1b and GD1a) (PubMed:23027864, PubMed:21542861). Both sites are required for HC to enter neurons, acting via different gangliosides (PubMed:23027864). This suggests that 2 gangliosides serve as toxin receptors (PubMed:16115873, PubMed:20731382, PubMed:21542861, PubMed:23027864). Synaptic activity (depolarization with K(+)) increases uptake by neurons (PubMed:23027864). Treatment of synaptosomes with proteinase K does not reduce HC binding, suggesting there is no protein receptor or it is protected from extracellular proteases (PubMed:16115873). Decreases uptake and toxicity of whole BoNT/A, but also interferes with uptake of BoNT/E and BoNT/F (PubMed:19650874). HC also binds phosphoinositides, which might play a role in membrane-binding (PubMed:22120109).
Domains: Peptidase_M27 (PF01742), Toxin_R_bind_C (PF07951), Toxin_R_bind_N (PF07953), Toxin_trans (PF07952)

Associated metabolites
Neurotoxin c

Gene Ontology
Biological process: negative regulation of calcium ion-dependent exocytosis; membrane protein proteolysis; negative regulation of neurotransmitter secretion; pathogenesis
Cellular component: extracellular region
Molecular function: toxin activity; metalloendopeptidase activity; zinc ion binding; ganglioside binding; protein transmembrane transporter activity

References
PMID 7802661, PMID 2204031, PMID 2222445, PMID 16252491, PMID 2450068, PMID 2424493, PMID 7901002, PMID 7737992, PMID 8611567, PMID 9086464, PMID 9886085, PMID 19650874, PMID 21483489, PMID 22120109, PMID 28356439, PMID 17718519, PMID 20731382, PMID 21542861